A logical model (Homo sapiens)


Species
- Nsp3:Nsp4:Nsp6_complex: symbol csa39; levels 0-1
- Nsp4_ALG11_complex_ER: symbol csa15; levels 0-1
- Nsp4_IDE_complex: symbol csa5; levels 0-1
- Nsp4:DNAJC11_complex: symbol csa12; levels 0-1
- F-ATPase:Nsp6_complex: symbol csa43; levels 0-1
- Nsp4:NUP210_complex_nucleus: symbol csa13; levels 0-1
- Nsp4:NUP210_complex_ER: symbol csa14; levels 0-1
- SIGMAR1:Drugs_complex: symbol csa53; levels 0-1
- Nsp6:SIGMAR1_complex_nucleus: symbol csa19; levels 0-1
- V-ATPase:Nsp6_complex_endosome: symbol csa34; levels 0-1; UniProt Q15904 ATP6AP1
- V-type_space_proton_space_ATPase_complex: symbol csa94; levels 0-1; fixed; GO:0046611
- TIM complex:Nsp4_complex: symbol csa27; levels 0-1
- V-ATPase:Nsp6_complex_ER: symbol csa32; levels 0-1
- TOM complex_complex: symbol csa24; levels 0-1; fixed
- F-ATPase_complex: symbol csa42; levels 0-1; fixed; UniProt O75964 ATP5MG
- V-ATPase_complex_ER: symbol csa30; levels 0-1
- NUP210:Selinexor_complex: symbol csa44; levels 0-1
- P-ATPase_complex: symbol csa41; levels 0-1; fixed; UniProt Q9H7F0 ATP13A3
- P-ATPase:Nsp6_complex: symbol csa40; levels 0-1
- Nsp4:IDE_complex_cytoplasm: symbol csa4; levels 0-1
- SLC6A15:Nsp6_complex: symbol csa45; levels 0-1
- SLC6A15:Orf9c_complex: symbol csa47; levels 0-1
- SLC6A15:M_complex: symbol csa48; levels 0-1
- SLC6A15:Loratadine_complex: symbol csa49; levels 0-1
- V-ATPase_complex_endosome: symbol csa33; levels 0-1; UniProt Q15904 ATP6AP1
- ATP6AP1:Bafilomycin A1_complex: symbol csa50; levels 0-1
- Nsp6:SIGMAR1_complex_ER: symbol csa18; levels 0-1
- Nsp4:IDE_complex_cytoplasm: symbol csa2; levels 0-1
- Nsp6:SIGMAR1_complex_cytoplasm: symbol csa92; levels 0-1
- Nsp4_ALG11_complex_ER: symbol csa93; levels 0-1
- Nsp4 (+)_rna: symbol sa3; levels 0-1
- Nsp4: symbol sa4; levels 0-1
- IDE_cytoplasm: symbol sa8; levels 0-1; fixed; UniProt P14735 IDE
- NUP210_ER: symbol sa9; levels 0-1; fixed; UniProt Q8TEM1 NUP210
- DNAJC11: symbol sa13; levels 0-1; fixed; UniProt Q9NVH1 DNAJC11
- ALG11_ER: symbol sa14; levels 0-1; fixed; UniProt Q2TAA5 ALG11
- Nsp6 (+)_rna: symbol sa47; levels 0-1
- Nsp6: symbol sa48; levels 0-1
- SIGMAR1_ER: symbol sa53; levels 0-1; fixed; UniProt Q99720 SIGMAR1
- IDE_default_compartment: symbol sa154; levels 0-1
- Nsp3 (+)_rna: symbol sa160; levels 0-1
- Nsp3: symbol sa162; levels 0-1
- Plasma membrane organization_phenotype: symbol sa164; levels 0-1; GO:0007009
- Selinexor_drug: symbol sa187; levels 0-1; fixed
- Bafilomycin A1_drug: symbol sa188; levels 0-1; fixed
- SLC6A15: symbol sa191; levels 0-1; fixed; UniProt Q8IY34 SLC15A3
- Orf9c: symbol sa192; levels 0-1; fixed
- M: symbol sa193; levels 0-1; fixed
- Loratadine_drug: symbol sa200; levels 0-1; fixed
- Several drugs_drug: symbol sa212; levels 0-1; fixed
- Nsp6 (-)_rna: symbol sa218; levels 0-1
- Nsp3 (-)_rna: symbol sa219; levels 0-1
- Nsp4 (-)_rna: symbol sa220; levels 0-1
- ATP6AP1: symbol sa223; levels 0-1; fixed; UniProt Q15904 ATP6AP1
- NUP210_nucleus: symbol sa224; levels 0-1; UniProt Q8TEM1 NUP210
- IDE_cytoplasm: symbol sa225; levels 0-1; UniProt P14735 IDE
- SIGMAR1_nucleus: symbol sa226; levels 0-1; UniProt Q99720 SIGMAR1
- SIGMAR1_cytoplasm: symbol sa227; levels 0-1; UniProt Q99720 SIGMAR1
- ALG11_ER: symbol sa230; levels 0-1; UniProt Q2TAA5 ALG11
- H+_ion: symbol sa233; levels 0-1; CHEBI:15378

Logical rules
- Nsp3:Nsp4:Nsp6_complex: level 1 if sa162 = 1 and sa48 = 1 and sa4 = 1; otherwise 0
   inputs: Nsp3 (activates), Nsp6 (activates), Nsp4 (activates)
   PMID 32353859, PMID 29128390
   From SARS-COV-1: Through similar assays, the region PL2pro−NAB−βSM was found to interact with Nsp4 as well as Nsp12 (Pan et al., 2008). The SARS-CoV PL2pro was further shown to bind ORF7a and Nsp6 by using proteomics analysis (Neuman et al., 2008). [PMID:29128390]
- Nsp4_ALG11_complex_ER (csa15): level 1 if sa4 = 1 and sa14 = 1; otherwise 0
   inputs: Nsp4 (activates), ALG11_ER (sa14) (activates)
   PMID 32353859
   [PMID: 32353859]
- Nsp4_IDE_complex: level 1 if csa2 = 1; otherwise 0
   inputs: Nsp4:IDE_complex_cytoplasm (csa2) (activates)
   IDE can be found in cytosol, extracellular region or secreted, mitochondrion, nucleus, peroxisome and plasma Membrane [https://www.uniprot.org/uniprot/P14735#subcellular_location]
- Nsp4:DNAJC11_complex: level 1 if sa4 = 1 and sa13 = 1; otherwise 0
   inputs: Nsp4 (activates), DNAJC11 (activates)
   PMID 32353859
   Nsp6 binds DNAJC11 [PMID: 32353859]
- F-ATPase:Nsp6_complex: level 1 if sa48 = 1 and csa42 = 1; otherwise 0
   inputs: Nsp6 (activates), F-ATPase_complex (activates)
   PMID 32353859
   Nsp6 binds ATP5MG [PMID: 32353859]
- Nsp4:NUP210_complex_nucleus: level 1 if csa14 = 1; otherwise 0
   inputs: Nsp4:NUP210_complex_ER (activates)
   PMID 14517331
- Nsp4:NUP210_complex_ER: level 1 if sa4 = 1 and sa9 = 1; otherwise 0
   inputs: Nsp4 (activates), NUP210_ER (activates)
   PMID 32353859
   Nsp6 binds NUP210 [PMID: 32353859]
- SIGMAR1:Drugs_complex: level 1 if sa212 = 1 and sa53 = 1; otherwise 0
   inputs: Several drugs_drug (activates), SIGMAR1_ER (activates)
   PMID 32353859
- Nsp6:SIGMAR1_complex_nucleus: level 1 if csa18 = 1; otherwise 0
   inputs: Nsp6:SIGMAR1_complex_ER (activates)
   PMID 10406945
- V-ATPase:Nsp6_complex_endosome: level 1 if csa32 = 1; otherwise 0
   inputs: V-ATPase:Nsp6_complex_ER (activates)
- TIM complex:Nsp4_complex: level 1 if sa4 = 1 and csa24 = 1; otherwise 0
   inputs: Nsp4 (activates), TOM complex_complex (activates)
   PMID 32353859, PMID 32353859
   Nsp6 binds TIMM9, 10, 10B and 29. [PMID: 32353859]
- V-ATPase:Nsp6_complex_ER: level 1 if sa48 = 1 and csa30 = 1; otherwise 0
   inputs: Nsp6 (activates), V-ATPase_complex_ER (activates)
   PMID 32353859
   Nsp6 binds ATP6AP1 [PMID: 32353859]
- V-ATPase_complex_ER: level 1 if csa94 = 1 and sa223 = 1; otherwise 0
   inputs: V-type_space_proton_space_ATPase_complex (activates), ATP6AP1 (activates)
- NUP210:Selinexor_complex: level 1 if sa9 = 1 and sa187 = 1; otherwise 0
   inputs: NUP210_ER (activates), Selinexor_drug (activates)
   PMID 32353859
- P-ATPase:Nsp6_complex: level 1 if sa48 = 1 and csa41 = 1; otherwise 0
   inputs: Nsp6 (activates), P-ATPase_complex (activates)
   PMID 32353859
   Nsp6 binds ATP13A3 [PMID: 32353859]
- Nsp4:IDE_complex_cytoplasm (csa4): level 1 if csa2 = 1; otherwise 0
   inputs: Nsp4:IDE_complex_cytoplasm (csa2) (activates)
   IDE can be found in cytosol, extracellular region or secreted, mitochondrion, nucleus, peroxisome and plasma Membrane [https://www.uniprot.org/uniprot/P14735#subcellular_location]
- SLC6A15:Nsp6_complex: level 1 if sa48 = 1 and sa191 = 1; otherwise 0
   inputs: Nsp6 (activates), SLC6A15 (activates)
   PMID 32353859
   [PMID: 32353859]
- SLC6A15:Orf9c_complex: level 1 if sa191 = 1 and sa192 = 1; otherwise 0
   inputs: SLC6A15 (activates), Orf9c (activates)
   PMID 32353859
- SLC6A15:M_complex: level 1 if sa191 = 1 and sa193 = 1; otherwise 0
   inputs: SLC6A15 (activates), M (activates)
   PMID 32353859
- SLC6A15:Loratadine_complex: level 1 if sa191 = 1 and sa200 = 1; otherwise 0
   inputs: SLC6A15 (activates), Loratadine_drug (activates)
   PMID 32353859
   [PMID: 32353859]
- V-ATPase_complex_endosome: level 1 if csa30 = 1; otherwise 0
   inputs: V-ATPase_complex_ER (activates)
- ATP6AP1:Bafilomycin A1_complex: level 1 if sa223 = 1 and sa188 = 1; otherwise 0
   inputs: ATP6AP1 (activates), Bafilomycin A1_drug (activates)
   PMID 32353859
   [PMID: 32353859]
- Nsp6:SIGMAR1_complex_ER: level 1 if sa48 = 1 and sa53 = 1; otherwise 0
   inputs: Nsp6 (activates), SIGMAR1_ER (activates)
   PMID 32353859
   Nsp6 binds SIGMAR1 [PMID: 32353859]
- Nsp4:IDE_complex_cytoplasm (csa2): level 1 if sa4 = 1 and sa8 = 1; otherwise 0
   inputs: Nsp4 (activates), IDE_cytoplasm (sa8) (activates)
   PMID 32353859
   Nsp6 binds IDE [PMID: 32353859]
- Nsp6:SIGMAR1_complex_cytoplasm: level 1 if csa18 = 1; otherwise 0
   inputs: Nsp6:SIGMAR1_complex_ER (activates)
   PMID 10406945
- Nsp4_ALG11_complex_ER (csa93): level 1 if csa15 = 1; otherwise 0
   inputs: Nsp4_ALG11_complex_ER (csa15) (activates)
- Nsp4 (+)_rna: level 1 if sa220 = 1; otherwise 0
   inputs: Nsp4 (-)_rna (activates)
   PMID 32353859
- Nsp4: level 1 if sa3 = 1; otherwise 0
   inputs: Nsp4 (+)_rna (activates)
   PMID 32353859
- Nsp6 (+)_rna: level 1 if sa218 = 1; otherwise 0
   inputs: Nsp6 (-)_rna (activates)
   PMID 32353859
- Nsp6: level 1 if sa47 = 1; otherwise 0
   inputs: Nsp6 (+)_rna (activates)
   PMID 32353859
- IDE_default_compartment: level 1 if sa8 = 1; otherwise 0
   inputs: IDE_cytoplasm (sa8) (activates)
   PMID 9830016
   To confirm the extracellular occurrence of IDE in vivo, we identified intact IDE in human cerebrospinal fluid of both normal and Alzheimer subjects. [DOI:10.1074/jbc.273.49.32730] IDE can be found in cytosol, extracellular region or secreted, mitochondrion, nucleus, peroxisome and plasma membrane [https://www.uniprot.org/uniprot/P14735#subcellular_location]
- Nsp3 (+)_rna: level 1 if sa219 = 1; otherwise 0
   inputs: Nsp3 (-)_rna (activates)
   PMID 32353859
- Nsp3: level 1 if sa160 = 1; otherwise 0
   inputs: Nsp3 (+)_rna (activates)
   PMID 32353859
- Plasma membrane organization_phenotype: level 1 if csa39 = 1; otherwise 0
   inputs: Nsp3:Nsp4:Nsp6_complex (activates)
   From SARS-COV-1: Co-expression of Nsp3, Nsp4, and Nsp6 can induce DMV formation in SARS-CoV-infected cells but the same result was not observed when Nsp3 lacking its C-terminal third (residues 1319–1922) was co-expressed with Nsp4 and Nsp6 (Angelini et al., 2013). [PMID:29128390] doi:10.1101/2020.03.22.002386
- Nsp6 (-)_rna: level 1 if sa47 = 1; otherwise 0
   inputs: Nsp6 (+)_rna (activates)
   PMID 32353859
- Nsp3 (-)_rna: level 1 if sa160 = 1; otherwise 0
   inputs: Nsp3 (+)_rna (activates)
   PMID 32353859
- Nsp4 (-)_rna: level 1 if sa3 = 1; otherwise 0
   inputs: Nsp4 (+)_rna (activates)
   PMID 32353859
- NUP210_nucleus: level 1 if sa9 = 1; otherwise 0
   inputs: NUP210_ER (activates)
   PMID 14517331
- IDE_cytoplasm (sa225): level 1 if sa8 = 1; otherwise 0
   inputs: IDE_cytoplasm (sa8) (activates)
- SIGMAR1_nucleus: level 1 if sa53 = 1; otherwise 0
   inputs: SIGMAR1_ER (activates)
   PMID 10406945
- SIGMAR1_cytoplasm: level 1 if sa53 = 1; otherwise 0
   inputs: SIGMAR1_ER (activates)
   PMID 10406945
- ALG11_ER (sa230): level 1 if sa14 = 1; otherwise 0
   inputs: ALG11_ER (sa14) (activates)
- H+_ion: level 1 if csa94 = 1; otherwise 0
   inputs: V-type_space_proton_space_ATPase_complex (activates)
   PMID 22335796

This is Nsp4 nsp6 (SBML model, repository sybila/biodivine-boolean-models).

Organism: Homo sapiens